# GlcAT-I, CG32775 gene product from transcript CG32775-RA (Drosophila melanogaster)

Lipid-related gene in the LIPID MAPS Proteome Database (LMP008942). Gene ID 251900. UniProt O97422.

Synonyms: ['BcDNA:GH05057', 'CAA21824', 'CG32775', 'DGlcAT-I', 'Dmel\CG32775', 'DmGlcAT-I', 'EG:EG0007.5', 'GH05057p', 'GlcAT1', 'RE38067']
Map Location: 4B1-4B1
GO function: galactosylgalactosylxylosylprotein 3-beta-glucuronosyltransferase activity (IEA)
GO component: membrane (IEA)
Domains: Glycosyl transferase, family 43; Nucleotide-diphospho-sugar transferases